Progress of Breast Cancer basic research in China
Progress of Breast Cancer basic research in China. Xuerong Wang, et al. Int J Biol Sci. 2021;17(8):2069-2079. PMC8193257, F2

Schematic diagram of metastasis. (1) Mechanism of bone metastasis is shown.FOXF2 overexpressed by BLBC/luminal regulates EOT via BMP4/SMAD1 pathway and BRGs, leading to bone metastasis. (2) Mechanism of visceral metastasis is shown. Deficiency of FOXF2 in BLBC transdifferentiates to myofibroblast/cancer associated fibroblast (CAF)-like phenotype and metastasizes to visceral organs via TGF-β/SMAD/miR-182-5p, which in turn repress FOXF2. (3) PI3K and HER2 activation downregulates AMPKα1 expression via ΔNp63α, reducing cell-cell adhesion. (4) S100A14 promotes cancer metastasis by upregulating the secretion of CCL2 and CXCL5 via NF-κB pathway. (5) Mechanisms of lncRNA in regulating TNBC metastasis are shown below. Oncogenic lncRNA, NAMPT-AS activates NAMPT via POU2F2 miR-548b-3p.The reduction of LINC00665 encoded CIP2A-BP increases PI3K/AKT/NFκB to reduce lung metastasis. LINC00908 encodes ASRPS inhibits angiogenesis via VEGF.

Possible Homo sapiens genes, matched automatically to the figure's text: FOXF2, BMP4, TEAD4, LINC00908, LINC00665, CCL2, POU2F2, NAMPT, MTOR
